Pathway figure: Description of crucial metabolites and genes involved in the amino acid metabolic pathway
Paper: Metabonomic and transcriptomic profiling reveals amino acid metabolism affects the quality of premium japonica rice varieties in Northeast China. Jing Wang, et al. Food Chem (Oxf). 2024 Dec 30;9(NA). PMC11621605, F5

Caption: A description of crucial metabolites and genes involved in the amino acid metabolic pathway. Red and green represent up and down-regulation in WYD4. Red and green rectangles represent up and down-regulation in JYX1
